EC 2.1.1.361: [histone H4]-lysine(20) N-methyltransferase

Class: Transferases (EC 2.-.-.-) > Transferring one-carbon groups (EC 2.1.-.-) > Methyltransferases (EC 2.1.1.-)
Reaction catalysed:
- L-lysyl(20)-[histone H4] + S-adenosyl-L-methionine = N(6)-methyl-L-lysyl(20)-[histone H4] + S-adenosyl-L-homocysteine + H(+)
Rhea reactions: L-lysyl(20)-[histone H4] + S-adenosyl-L-methionine = N(6)-methyl-L-lysyl(20)-[histone H4] + S-adenosyl-L-homocysteine + H(+) (RHEA:60344)
Comments:
- The enzyme catalyzes the monomethylation of the L-lysine(20) residue of histone H4 (H4K20).
- This event is usually followed by further methylation by EC 2.1.1.362, [histone H4]-N-methyl-L-lysine(20) N-methyltransferase.
- This enzyme plays a pivotal role in DNA replication.
- Activity is high during the G2 and M phases, but declines significantly during G1 and S phases.
- Mutations in the enzyme have severe consequences, including DNA double-strand breaks, activation of DNA damage checkpoints, defective cell cycle progression, and reduced cell proliferation.

Swiss-Prot proteins (29 in 10 organisms):
- Bos taurus (Bovine): KMT5A (Q2YDJ8), KMT5B (Q29RP8), PRDM6 (A6QPM3)
- Caenorhabditis elegans: set-1 (Q22795)
- Danio rerio (Zebrafish) (Brachydanio rerio): kmt5b (Q5U3H2), kmt5aa (Q071E0), prdm9 (Q6P2A1)
- Drosophila melanogaster (Fruit fly): Set8 (Q9VFK6), Hmt4-20 (Q9W5E0)
- Drosophila pseudoobscura pseudoobscura (Fruit fly): Set8 (Q297V5)
- Homo sapiens (Human): KMT5A (Q9NQR1), KMT5B (Q4FZB7), KMT5C (Q86Y97), PRDM6 (Q9NQX0), PRDM9 (Q9NQV7)
- Mus musculus (Mouse): Kmt5a (Q2YDW7), Kmt5b (Q3U8K7), Kmt5c (Q6Q783), Prdm6 (Q3UZD5), Prdm9 (Q96EQ9)
- Rattus norvegicus (Rat): Kmt5b (P0C2N5), Kmt5c (P0C2N6), Prdm9 (P0C6Y7)
- Xenopus laevis (African clawed frog): kmt5c (A0JMZ4), kmt5a-a (Q08AY6), kmt5a-b (Q498E6), kmt5b-a (Q6GP17), kmt5b-b (Q5RJX8)
- Xenopus tropicalis (Western clawed frog) (Silurana tropicalis): kmt5a (Q0V9E9)
